Lysine Metabolism in an unnamed organism
Subsystem of Thomas2014 - The effect of aspirin resistance on platelet metabolism (constraint-based modelling) (BioModels MODEL1401290000), a genome-scale metabolic model of an unnamed organism. It holds 6 reactions and 7 genes.

reaction | equation | compartment | EC | gene rule | PMID
L-2-aminoadipate shuttle (cytosol/mitochondria) | L-2-Aminoadipate cytosol [cytosol] + 2-Oxoglutarate mitochondria [mitochondrion] ⇌ 2-Oxoglutarate cytosol [cytosol] + L-2-Aminoadipate mitochondria [mitochondrion] | several | - | 89874 | -
2-aminoadipate transaminase, irreversible | L-2-Aminoadipate cytosol + 2-Oxoglutarate cytosol → 2-Oxoadipate cytosol + L-Glutamate cytosol | cytosol | - | 51166 | -
2-Oxoadipate:lipoamde 2-oxidoreductase(decarboxylating and acceptor-succinylating) (mitochondria) | Nicotinamide adenine dinucleotide mitochondria + 2-Oxoadipate mitochondria + Coenzyme A mitochondria → Nicotinamide adenine dinucleotide - reduced mitochondria + CO2 mitochondria + Glutaryl-CoA mitochondria | mitochondrion | 1.2.1.52, 1.2.4.2, 1.8.1.4 | (1738 and 8050) and 1743 and 4967 | -
L-aminoadipate-semialdehyde dehydrogenase (NADH), mitochondrial | H2O mitochondria + Nicotinamide adenine dinucleotide mitochondria + L-2-Aminoadipate 6-semialdehyde mitochondria → L-2-Aminoadipate mitochondria + Nicotinamide adenine dinucleotide - reduced mitochondria + 2 H+ mitochondria | mitochondrion | 1.2.1.31 | - | -
saccharopine dehydrogenase (NADP, L-lysine forming), mitochondrial | L-Lysine mitochondria + H+ mitochondria + 2-Oxoglutarate mitochondria + Nicotinamide adenine dinucleotide phosphate - reduced mitochondria → Nicotinamide adenine dinucleotide phosphate mitochondria + L-Saccharopine mitochondria + H2O mitochondria | mitochondrion | 1.5.1.8 | 10157 | -
saccharopine dehydrogenase (NAD, L-glutamate forming), mitochondrial | Nicotinamide adenine dinucleotide phosphate mitochondria + H2O mitochondria + L-Saccharopine mitochondria → H+ mitochondria + L-2-Aminoadipate 6-semialdehyde mitochondria + Nicotinamide adenine dinucleotide phosphate - reduced mitochondria + L-Glutamate mitochondria | mitochondrion | 1.5.1.10, 1.5.1.9 | 10157 | -